Sulfated GAG glycans in human and their repeating unit
Chemical Strategies for Controlling Sulfation in Biomacromolecules. Chao Liu, et al. ACS Chem Biol. 2026 Feb 20;21(2). PMC12917767, F2

Sulfated GAG glycans in human and their repeating unit. a–c) Representative repeating disaccharide units of the principal sulfated GAG families found in humans: a) heparan sulfate/heparin (HS/HP), b) chondroitin sulfate/dermatan sulfate (CS/DS), and c) keratan sulfate (KS). d) General modes of sulfated GAG presentation. e) Schematic biosynthetic pathway highlighting linker assembly, chain elongation/epimerization, and stepwise sulfation to generate structurally diverse sulfated GAG domains. Created in BioRender. Niu, J. (2025) https://BioRender.com/v6q8pnt

Automatic matches of the figure's words to Homo sapiens gene names (unchecked): HP, CS, GAL, NANS
